Equation: a 1-O-(1Z-alkenyl)-2-acyl-sn-glycerol + CDP-ethanolamine = a 1-O-(1Z-alkenyl)-2-acyl-sn-glycero-3-phosphoethanolamine + CMP + H(+)
Left side:
- a 1-O-(1Z-alkenyl)-2-acyl-sn-glycerol [1-(Z)-alk-1-enyl-2-acyl-sn-glycerol]: CHEBI:77296; formula C6H8O4R2, charge 0; SMILES */C=C\OC[C@H](CO)OC(*)=O
- CDP-ethanolamine [CDP-ethanolamine(1−)]: CHEBI:57876; formula C11H19N4O11P2, charge -1; SMILES Nc1ccn([C@@H]2O[C@H](COP(=O)([O-])OP(=O)([O-])OCC[NH3+])[C@@H](O)[C@H]2O)c(=O)n1
Right side:
- a 1-O-(1Z-alkenyl)-2-acyl-sn-glycero-3-phosphoethanolamine [1-(Z)-alk-1-enyl-2-acyl-sn-glycero-3-phosphoethanolamine zwitterion]: CHEBI:77290; formula C8H14NO7PR2, charge 0; SMILES */C=C\OC[C@H](COP(=O)([O-])OCC[NH3+])OC(*)=O
- CMP [cytidine 5'-monophosphate(2−)]: CHEBI:60377; formula C9H12N3O8P, charge -2; SMILES Nc1ccn([C@@H]2O[C@H](COP(=O)([O-])[O-])[C@@H](O)[C@H]2O)c(=O)n1
- H(+) [hydron]: CHEBI:15378; formula H, charge 1; SMILES [H+]
Reaction SMILES (left to right): */C=C\OC[C@H](CO)OC(*)=O.NC1=NC(=O)N([C@@H]2O[C@H](COP(=O)([O-])OP(=O)([O-])OCC[NH3+])[C@@H](O)[C@H]2O)C=C1>>*/C=C\OC[C@H](COP(=O)([O-])OCC[NH3+])OC(*)=O.NC1=NC(=O)N([C@@H]2O[C@H](COP(=O)([O-])[O-])[C@@H](O)[C@H]2O)C=C1.[H+]
Status: approved, chemically balanced.

Enzyme classification: EC 2.7.8.1, ethanolaminephosphotransferase
Cross-references: KEGG R07384
Rhea entry RHEA:36215.
